Curated chemical-gene interactions, Comparative Toxicogenomics Database
Organism: Rattus norvegicus

Interactions in context:
- 2-(4-morpholinyl)-8-phenyl-4H-1-benzopyran-4-one inhibits the reaction [the compound promotes the reaction [1-Methyl-4-phenylpyridinium results in increased activity of AKT1 protein]] (PMID 26048653)
- the compound promotes the reaction [1-Methyl-4-phenylpyridinium results in increased activity of AKT1 protein] (PMID 26048653)
- 2-(4-morpholinyl)-8-phenyl-4H-1-benzopyran-4-one inhibits the reaction [the compound inhibits the reaction [1-Methyl-4-phenylpyridinium results in increased phosphorylation of and results in decreased activity of GSK3B protein]] (PMID 26048653)
- the compound inhibits the reaction [1-Methyl-4-phenylpyridinium results in increased phosphorylation of and results in decreased activity of GSK3B protein] (PMID 26048653)
- 2-(4-morpholinyl)-8-phenyl-4H-1-benzopyran-4-one inhibits the reaction [the compound promotes the reaction [1-Methyl-4-phenylpyridinium results in increased expression of HMOX1 protein]] (PMID 26048653)
- the compound promotes the reaction [1-Methyl-4-phenylpyridinium results in increased expression of HMOX1 mRNA] (PMID 26048653)
- the compound promotes the reaction [1-Methyl-4-phenylpyridinium results in increased expression of HMOX1 protein] (PMID 26048653)
- 2-(4-morpholinyl)-8-phenyl-4H-1-benzopyran-4-one inhibits the reaction [the compound promotes the reaction [1-Methyl-4-phenylpyridinium affects the localization of NFE2L2 protein]] (PMID 26048653)
- the compound promotes the reaction [1-Methyl-4-phenylpyridinium affects the localization of NFE2L2 protein] (PMID 26048653)
- NFE2L2 results in increased susceptibility to the compound (PMID 26048653)

Effects on cell and tissue processes:
- the compound inhibits the reaction [1-Methyl-4-phenylpyridinium results in increased positive regulation of apoptotic process], in PC12 Cells (PMID 26048653)
- NFE2L2 affects the reaction [the compound inhibits the reaction [1-Methyl-4-phenylpyridinium results in increased positive regulation of apoptotic process]], in PC12 Cells (PMID 26048653)
- the compound inhibits the reaction [1-Methyl-4-phenylpyridinium results in increased positive regulation of oxidative stress-induced cell death], in PC12 Cells (PMID 26048653)
- NFE2L2 affects the reaction [the compound inhibits the reaction [1-Methyl-4-phenylpyridinium results in increased positive regulation of oxidative stress-induced cell death]], in PC12 Cells (PMID 26048653)

Compound: Ecdysterone (MeSH D004441)
